Caption: Pathway enrichment data indicates that Polyamine metabolism and L-arginine metabolism are differentially affected in stable MCI subjects (a.) and MCI subjects converting to AD subjects (b.). Conversion to AD (b.) preferentially channels putrescine towards the production of spermidines and spermines, whereas in stable MCI (a.) the fate of putrescine is the formation of N-acetylputrescine and 4-aminobutanal. Decline in the production of the neurotransmitter GABA occurs in stable MCI (a.) and is not further affected by conversion to AD. GABA decline is associated with a build-up of its precursor metabolites, N-acetylputrescine and 4-aminobutanal. Arrows indicate increases (↑), decreases (↓) or unchanged (↔) levels of metabolites.
Paper: Untargeted Metabolomic Analysis of Human Plasma Indicates Differentially Affected Polyamine and L-Arginine Metabolism in Mild Cognitive Impairment Subjects Converting to Alzheimer’s Disease. Stewart F. Graham, et al. PLoS One. 2015;10(3):e0119452. PMC4372431, F4
Pathway figure: Untargeted Metabolomic Analysis of Human Plasma Indicates Differentially Affected Polyamine and L-Arginine Metabolism in Mild Cognitive Impairment Subjects Converting to Alzheimer’s Disease
